Fullerenes
Gallus gallus, Comparative Toxicogenomics Database, MeSH D037741

Interactions in context:
- Fullerenes analog inhibits the reaction [Isoflurophate results in decreased activity of ACHE protein] (PMID 20888407)
- Fullerenes analog inhibits the reaction [Paraoxon results in decreased activity of ACHE protein] (PMID 20888407)
